# SLC65 NPC-type cholesterol transporters
Organism: Homo sapiens
Source: scConnect, family

Members (2):
1. NPC1, NPC1L1